Regulator: AR (androgen receptor) (part 3 of 3)
Species: Homo sapiens
Database: CollecTRI2
Regulator class: DNA-binding transcription factor
Content: signed links from curated resources and from text mining of abstracts (ExTRI2); counts in brackets are statements of an increase or a decrease

Repressed targets, continued:
- MIR99B (microRNA 99b): ExTRI2; PMID 35811549
- TRPM2: ExTRI2; PMID 9007049
- NDRG2: ExTRI2 (0 up, 3 down); PMID 25756511
- GDF15: ExTRI2 (1 up, 1 down); PMID 14576147, 30909145
- MYB: ExTRI2 (1 up, 1 down); PMID 36410437, 24847116
- BTG1: ExTRI2, TRRUST, SIGNOR (0 up, 4 down); PMID 16281084, 22362749
- MSTN: ExTRI2 (2 up, 6 down); PMID 31096217, 24671706, 6845278, 28955765
- PEG3: ExTRI2; PMID 10580840
- ANTXR2: ExTRI2 (0 up, 3 down); PMID 36316045
- PCAT29: ExTRI2; PMID 25700553, 25030374
- ANXA1: ExTRI2 (0 up, 2 down); PMID 33059953
- HK1: ExTRI2; PMID 31806771
- WEE1: TRRUST, SIGNOR (0 up, 4 down); PMID 16281084
- H19: ExTRI2 (0 up, 2 down); PMID 34934057, 37643783, 32356434
- ORAI1: ExTRI2; PMID 31299143
- GREM1: ExTRI2; PMID 35624341
- EPHB6: ExTRI2; PMID 28826721
- KDM1A: ExTRI2; PMID 26461474
- IL1A (interleukin 1 alpha): ExTRI2; PMID 26324502, 31389012
- SLC6A3: ExTRI2; PMID 22819977
- SVIP: ExTRI2 (0 up, 2 down); PMID 28423563
- THY1: ExTRI2; PMID 27340775
- PDS5B: ExTRI2; PMID 23451058
- BGLAP: ExTRI2, GEREDB (1 up, 1 down); PMID 19389811, 15131013, 20634949
- LEP: ExTRI2, GEREDB; PMID 18703637, 18276764, 15919793
- GATA2: ExTRI2 (0 up, 2 down); PMID 35025767, 25489091
- NFKBIA (NFKB inhibitor alpha): ExTRI2; PMID 34422798, 17541980
- EPAS1: ExTRI2 (1 up, 2 down); PMID 33116584, 29030639, 26304926, 26342197
- TNFRSF12A: ExTRI2; PMID 24970477
- JAG1: ExTRI2; PMID 35216398, 34034559
- NR2F1: ExTRI2; PMID 23056316
- NR3C1 (nuclear receptor subfamily 3 group C member 1): ExTRI2, GEREDB, NTNU Curated (4 up, 6 down); PMID 15219414, 24315100, 25138562, 32371590, 28891793, 33303959, 27013902
- SIRT3: ExTRI2 (0 up, 2 down); PMID 33115805
- EREG: ExTRI2 (1 up, 1 down); PMID 14676301, 31698248
- DRAIC: ExTRI2 (1 up, 2 down); PMID 25700553, 36760203, 27562825
- CYP1A1 (cytochrome P450 family 1 subfamily A member 1): ExTRI2 (1 up, 1 down); PMID 23117151, 14751679
- REST: TRRUST; PMID 24163104
- WLS: ExTRI2; PMID 33437943
- SLCO1B7: ExTRI2 (0 up, 2 down); PMID 37564195
- RB1CC1: ExTRI2; PMID 23451058
- SERPINE1: ExTRI2, GEREDB (1 up, 1 down); PMID 1384159, 33559058, 37838724
- CSK: ExTRI2; PMID 26091350
- GATA3: ExTRI2; PMID 20053773, 25232488
- UCHL1: ExTRI2; PMID 35452181
- NLRP3: ExTRI2; PMID 36250925, 37904975
- SERPINB5: ExTRI2, HTRI, TRRUST, SIGNOR, GEREDB, DoRothEA_A (1 up, 10 down); PMID 16304843, 9159131, 22175694, 30641060
- SRD5A2: ExTRI2, TFactS (1 up, 1 down); PMID 28324044
- CALCA (calcitonin related polypeptide alpha): ExTRI2, GEREDB (1 up, 2 down); PMID 19692580, 23023499, 10377366, 21839661, 9926862
- PEG10: ExTRI2 (0 up, 6 down); PMID 31013476, 24934239, 17369855, 26235627, 29396873
- CASP3: ExTRI2 (0 up, 2 down); PMID 31632533, 35573679, 26648519
- MYH1 (myosin heavy chain 1): ExTRI2; PMID 25216388
- IL4: ExTRI2; PMID 30127088
- ENO2: ExTRI2 (1 up, 1 down); PMID 21871886, 35905714
- TSC1: ExTRI2, TRRUST (0 up, 2 down); PMID 21036700
- FOXP2: ExTRI2; PMID 25247470, 28204507
- GABBR2: ExTRI2; PMID 37762034
- DCTN6 (dynactin subunit 6): ExTRI2 (2 up, 5 down); PMID 23853093, 30134822, 24122992, 27533884, 27426262, 7209112, 22139837, 17541980
- GCK: ExTRI2 (0 up, 2 down); PMID 31806771
- RORA: ExTRI2, NTNU Curated (0 up, 2 down); PMID 24119295
- OLR1: ExTRI2 (1 up, 2 down); PMID 27866534, 24688120, 22597534
- PAPOLA: ExTRI2; PMID 12391264
- SOX2: ExTRI2, NTNU Curated (0 up, 7 down); PMID 23326489, 30206982, 28704421, 27784708
- RGN: ExTRI2 (1 up, 1 down); PMID 27553527, 19347872
- MET: ExTRI2, GEREDB (0 up, 8 down); PMID 17283128, 20946682, 32943461, 16870139
- AGTR2: ExTRI2 (2 up, 2 down); PMID 27765882
- FABP4: ExTRI2 (1 up, 1 down); PMID 35357467, 26945682, 36230969
- AHR: ExTRI2; PMID 16762319
- NRAS: TRRUST, SIGNOR (0 up, 4 down); PMID 16281084
- CYP17A1: ExTRI2, NTNU Curated (2 up, 11 down); PMID 8994191, 22217834, 25332874, 23385975, 27013902
- LMO2: ExTRI2 (0 up, 2 down); PMID 33503448
- ZBTB46: ExTRI2, SIGNOR (0 up, 5 down); PMID 30962287, 28692046
- ATG5: ExTRI2; PMID 31574376
- SLC2A4: ExTRI2; PMID 35052471
- PPP3CA: ExTRI2; PMID 10553895
- CCL2: ExTRI2 (1 up, 7 down); PMID 27392713, 23585426, 23982944, 29477409, 29808619, 25339999, 19726620
- ASS1: ExTRI2 (0 up, 2 down); PMID 31000693
- MTOR: ExTRI2 (3 up, 3 down); PMID 21036700, 21903859, 18692155, 26558456, 22928480
- CTNNB1: ExTRI2, TRRUST, SIGNOR, GEREDB (5 up, 7 down); PMID 18535113, 11916967, 18673534, 25301365, 24329492, 24528975, 23759306, 29666833 and 2 more
- CCN3: ExTRI2, TRRUST, NTNU Curated (0 up, 3 down); PMID 23318417, 29126837, 27815387
- FASLG: ExTRI2, NTNU Curated (0 up, 2 down); PMID 12482965
- TGFBR2 (transforming growth factor beta receptor 2): ExTRI2 (1 up, 7 down); PMID 24037531, 25890570, 20410122, 10706107
- TNFSF11: ExTRI2 (1 up, 1 down); PMID 34042278, 12872002
- MYOG: ExTRI2 (1 up, 1 down); PMID 12051727, 24713826
- BCL2L11: ExTRI2; PMID 20112340
- SOD2: ExTRI2 (1 up, 1 down); PMID 32327976, 17325745
- SPHK1 (sphingosine kinase 1): ExTRI2 (1 up, 1 down); PMID 35184376, 19956567
- CGA: NTNU Curated (0 up, 2 down); PMID 11518798
- F2: ExTRI2 (0 up, 2 down); PMID 32692888
- PTHLH: ExTRI2, GEREDB, NTNU Curated (1 up, 3 down); PMID 8462465, 12586762, 21402056
- KDM6B: ExTRI2 (1 up, 3 down); PMID 6553050, 33414463, 34624395
- CREB1: ExTRI2 (1 up, 1 down); PMID 36272644, 32274668, 15691881, 17272394
- FOXO1: ExTRI2 (0 up, 2 down); PMID 23492366, 27941939, 12482965
- NCOR1 (nuclear receptor corepressor 1): ExTRI2; PMID 25228652
- HAMP: ExTRI2; PMID 23399021, 31001931
- AMH: ExTRI2 (0 up, 8 down); PMID 35712256, 29985989, 24098470, 15383177, 24885102, 9294098, 19276236
- GH1: ExTRI2 (1 up, 3 down); PMID 28444169, 8496305, 11392377, 2401714, 22525354
- GGH: ExTRI2 (1 up, 1 down); PMID 8496305, 8879992, 2645110
- DKK1 (dickkopf Wnt signaling pathway inhibitor 1): ExTRI2; PMID 36896319
- IL23R: ExTRI2; PMID 30127088
- TGFB1: ExTRI2, CytReg, NTNU Curated (13 up, 6 down); PMID 21350238, 18651839, 16187311, 25071315, 26324502, 21754978, 16257107, 31846689 and 6 more
- NFKB1: TRRUST; PMID 18386814
- CEBPA: ExTRI2; PMID 16210377
- TPH1: ExTRI2 (0 up, 2 down); PMID 27144435
- HSF1: ExTRI2 (1 up, 3 down); PMID 24599545, 4708485, 20176657
- CLCN5: ExTRI2; PMID 37061126
- IFNG (interferon gamma): ExTRI2 (1 up, 2 down); PMID 35322234, 32755990
- RASD1: ExTRI2; PMID 26267320, 25864624
- DLL1: ExTRI2; PMID 35216398
- CCND2 (cyclin D2): ExTRI2; PMID 26372468
- IGSF8: ExTRI2; PMID 26036626
- HGF: ExTRI2 (1 up, 1 down); PMID 23925662, 16870139
- SKP2 (S-phase kinase associated protein 2): ExTRI2 (2 up, 2 down); PMID 21630295, 25271736, 21859492, 21677876
- IL33R: ExTRI2; PMID 35025767
- TRPS1: ExTRI2, TRRUST, GEREDB, DoRothEA_A (0 up, 2 down); PMID 15613454, 20610535
- SULT2A1: ExTRI2 (0 up, 2 down); PMID 2257247, 15541768
- CEBPB: ExTRI2 (0 up, 2 down); PMID 25772238, 32028069
- MSH2: ExTRI2; PMID 34108644
- GULP1 (GULP PTB domain containing engulfment adaptor 1): ExTRI2 (1 up, 2 down); PMID 34576193, 37573356
- MIR99A: ExTRI2; PMID 23503464
- NR4A1 (nuclear receptor subfamily 4 group A member 1): ExTRI2 (1 up, 1 down); PMID 29594945, 22575506
- TIPARP: ExTRI2; PMID 21712449, 26646795, 26267320
- FBXO32: ExTRI2 (1 up, 2 down); PMID 18436443, 26467701, 18599544
- MIR221: ExTRI2; PMID 25846647
- LHB: TFactS; PMID 11518799
- NCOA2: ExTRI2, TFactS, DoRothEA_A (0 up, 3 down); PMID 17079484, 20610535
- CXCR4 (C-X-C motif chemokine receptor 4): ExTRI2 (1 up, 1 down); PMID 16969502, 19460858
- GPNMB: ExTRI2; PMID 22290289
- SEPTIN7: TRRUST; PMID 16281084
- F2RL3: GEREDB; PMID 17185378
- UCN: TRRUST, SIGNOR (0 up, 4 down); PMID 23801677
- CD44: ExTRI2 (1 up, 1 down); PMID 33687952, 37806457, 21956088, 6552937, 29964098, 18829551
- FEN1 (flap structure-specific endonuclease 1): ExTRI2 (2 up, 1 down); PMID 37326412
- CDKN2A: ExTRI2 (2 up, 2 down); PMID 32330514, 20053773, 21871886, 24122992, 24244503
- MIR30A: ExTRI2 (0 up, 2 down); PMID 29085503
- CHD7 (chromodomain helicase DNA binding protein 7): ExTRI2; PMID 37289025
- TP53 (tumor protein p53): ExTRI2 (5 up, 5 down); PMID 28423563, 14576152, 37076563, 7209112, 31470108, 23069658, 35348747, 26009308 and 3 more
- EGR1: ExTRI2 (2 up, 2 down); PMID 14576147, 25031707, 27426262, 31312026
- FOLH1: ExTRI2, TRRUST, GEREDB (4 up, 8 down); PMID 12539223, 18247401, 38104015, 23418075, 34299051, 29633296, 35162969, 27660139 and 7 more
- VCP: ExTRI2 (0 up, 2 down); PMID 28423563

Targets with no sign in the literature, given a positive sign by the database's default rules (316):
- SMAD4: ExTRI2; PMID 16597033
- TRAM1: ExTRI2; PMID 11875064, 8331074
- LCN2: ExTRI2; PMID 29861174
- PAK4: ExTRI2; PMID 36509363
- NPR2: ExTRI2; PMID 34538551
- COASY: DoRothEA_A
- HCN4: ExTRI2; PMID 23598283
- MACROD1 (mono-ADP ribosylhydrolase 1): ExTRI2; PMID 12790785
- CYP3A5: ExTRI2, HTRI; PMID 17116727
- THRA: DoRothEA_A; PMID 17721441, 20610535
- NME7: DoRothEA_A; PMID 17721441, 20610535
- GLRX: DoRothEA_A; PMID 17721441, 20610535
- IRF5: ExTRI2; PMID 33780016
- G6PC2: ExTRI2; PMID 20053773
- UBE2D3: DoRothEA_A; PMID 17721441, 20610535
- PEX6: DoRothEA_A
- CELF3: ExTRI2; PMID 17393433
- MEF2C: ExTRI2, NTNU Curated; PMID 23598283, 28955223
- HSD17B3: ExTRI2; PMID 9406858, 30181386
- NONO: ExTRI2; PMID 12672026
- KDM3A: ExTRI2; PMID 19471969
- VPS52: ExTRI2; PMID 24433040
- PTPRR: ExTRI2; PMID 25592066
- IFNA1: ExTRI2; PMID 20053773
- HAND2: ExTRI2; PMID 25868783
- SCGB2A1: ExTRI2; PMID 8373409, 16020486
- PCDH7: ExTRI2; PMID 31872382
- SOX9: ExTRI2; PMID 23426182
- ALDH3A1 (aldehyde dehydrogenase 3 family member A1): ExTRI2; PMID 9166904
- MAGEA11: ExTRI2; PMID 21789088
- ALDH1A3: ExTRI2, TRRUST; PMID 17526768
- MIR99AHG: ExTRI2; PMID 23503464, 36760203
- SDHB: ExTRI2; PMID 33709547
- DAXX: ExTRI2; PMID 29658246
- APPBP2: ExTRI2, DoRothEA_A; PMID 10553958
- SERPINI1: DoRothEA_A
- MYLK: ExTRI2; PMID 30737779
- ITGB4: ExTRI2; PMID 27109471
- SLC25A11: DoRothEA_A
- F2R: NTNU Curated; PMID 15629896
- RP2: ExTRI2; PMID 8119157
- FKBP4: TRRUST; PMID 23192983
- QSOX1: DoRothEA_A; PMID 20610535
- NLGN4X (neuroligin 4 X-linked): DoRothEA_A; PMID 17721441, 20610535
- XRCC6: ExTRI2; PMID 23349316
- SRSF2: ExTRI2; PMID 28596723
- EIF3I: DoRothEA_A
- RNASE4: DoRothEA_A
- CROT: ExTRI2; PMID 31295943
- FTO (FTO alpha-ketoglutarate dependent dioxygenase): ExTRI2; PMID 27221037
- CTBP2: ExTRI2; PMID 25228652
- ITGA6: ExTRI2; PMID 32565538
- TM4SF1: ExTRI2; PMID 21656834
- CRISP3: ExTRI2, TRRUST; PMID 11223178, 29477539, 20943813, 22701646, 2752986
- PEBP1: ExTRI2, TRRUST; PMID 23095933
- BANF1: DoRothEA_A
- PMP22: ExTRI2; PMID 15207917
- CHAT: ExTRI2; PMID 11693406
- NRF1: ExTRI2; PMID 34180022
- NRP1: ExTRI2; PMID 21525791
- AQP5: ExTRI2; PMID 18215141
- EYA2: DoRothEA_A; PMID 17721441, 20610535
- KRT19: ExTRI2; PMID 28416760
- ACAT1: ExTRI2; PMID 18000807
- USP24: ExTRI2; PMID 29738159
- PCSK9: ExTRI2; PMID 35599686
- ANAPC10: DoRothEA_A; PMID 17721441, 20610535
- CDKL5: DoRothEA_A; PMID 17721441, 20610535
- MUL1: ExTRI2; PMID 25759396
- PTK2 (protein tyrosine kinase 2): ExTRI2; PMID 21359179
- CASP2: ExTRI2, HTRI; PMID 16007156
- C1orf116: ExTRI2, HTRI, NTNU Curated; PMID 20610535, 15525603
- PIAS1: ExTRI2; PMID 25552417
- MAPKAPK2: ExTRI2; PMID 23365759
- CRIP2: ExTRI2; PMID 9212051
- HOXA11-AS: ExTRI2; PMID 37643783
- NUP210: ExTRI2; PMID 33096335
- ESRRA: DoRothEA_A
- HEY1: ExTRI2; PMID 33167316
- POR: ExTRI2; PMID 29886316
- SARM1: NTNU Curated; PMID 16492776
- TNFSF12: ExTRI2; PMID 24970477
- PPP2R5D (protein phosphatase 2 regulatory subunit B'delta): DoRothEA_A
- ARR3 (arrestin 3): ExTRI2; PMID 12114445
- ATP2B1: ExTRI2; PMID 29105980
- SLC7A7: ExTRI2; PMID 22007000
- APOB: ExTRI2; PMID 30153063
- CYP1B1: NTNU Curated; PMID 19270430
- SMARCA2: DoRothEA_A; PMID 17721441, 20610535
- DRD4: ExTRI2; PMID 20650881, 21312389, 19587329
- IFI35: DoRothEA_A
- BRD7 (bromodomain containing 7): GEREDB; PMID 19909775
- MIR200B (microRNA 200b): ExTRI2; PMID 24391862
- ACACA: ExTRI2; PMID 21525791
- HLA-E: DoRothEA_A
- PVR (PVR cell adhesion molecule): ExTRI2; PMID 33343635
- HMGCR: ExTRI2; PMID 33492659
- SLFN5: ExTRI2; PMID 33985973
- ELF3: DoRothEA_A
- BSG: TRRUST; PMID 14633669
- TFF3: ExTRI2, GEREDB, NTNU Curated; PMID 18516291, 21170267
- DCAF1: ExTRI2; PMID 35348747
- CCNG2: DoRothEA_A; PMID 17721441, 20610535
- MIR101-1: GEREDB; PMID 20478051
- RAI2: ExTRI2; PMID 35652463
- PCDH11Y: ExTRI2; PMID 23814488
- STXBP2: DoRothEA_A
- ANK3 (ankyrin 3): ExTRI2; PMID 30941650
- GPD1: ExTRI2; PMID 19587329
- PBK: ExTRI2; PMID 30237440
- SAMD3: ExTRI2; PMID 22362749
- GLI1: ExTRI2; PMID 27760825
- GPC3: ExTRI2; PMID 20053773
- ZCCHC9: DoRothEA_A
- UBN1: ExTRI2; PMID 26305679
- EEA1: ExTRI2; PMID 28242260
- VCL (vinculin): ExTRI2; PMID 25934801
- XPA (XPA, DNA damage recognition and repair factor): DoRothEA_A; PMID 17721441, 20610535
- FECH: ExTRI2; PMID 31295943
- SLC6A8: ExTRI2; PMID 27386502
- MX1: ExTRI2; PMID 25327819
- ATF6: DoRothEA_A; PMID 17721441, 20610535
- RARA (retinoic acid receptor alpha): TFactS
- HSD17B10: ExTRI2; PMID 7943039
- LRIG1: ExTRI2; PMID 33476721, 32499578, 31792211
- SPP1: ExTRI2; PMID 27121597, 22135068
- CRISP1: ExTRI2, HTRI, TRRUST, DoRothEA_A; PMID 11223178
- STX5: ExTRI2; PMID 28242260
- HDAC1: ExTRI2, GEREDB; PMID 15199155, 34585037
- SPAM1: ExTRI2; PMID 12932297
- WNT10B: ExTRI2; PMID 37373067
- FXYD3: DoRothEA_A; PMID 20610535
- UBC: DoRothEA_A; PMID 17721441, 20610535
- LUZP2: ExTRI2; PMID 27221037
- PSAT1 (phosphoserine aminotransferase 1): TRRUST; PMID 24937452
- ATG9A (autophagy related 9A): ExTRI2; PMID 29568063
- DUBR: ExTRI2; PMID 36760203
- GRHL2: ExTRI2; PMID 28473532, 33998604
- PNPLA4: DoRothEA_A
- YY1: GEREDB; PMID 19668226
- TBP: TRRUST; PMID 9238003
- CFL1: ExTRI2; PMID 36584207
- CXCL5: ExTRI2; PMID 27848972
- TESK1 (testis associated actin remodelling kinase 1): DoRothEA_A
- CSNK2A1: ExTRI2; PMID 23365759
- DNMT1: ExTRI2; PMID 21990314, 28381803
- TEK: ExTRI2; PMID 28263822
- MYH6 (myosin heavy chain 6): ExTRI2; PMID 28806941
- PTPN9: DoRothEA_A; PMID 17721441, 20610535
- ZNF559: DoRothEA_A
- MIR32: ExTRI2; PMID 35228520, 25817444, 28827140
- MED1: TRRUST, DoRothEA_A; PMID 17483314
- TGM2: ExTRI2, NTNU Curated; PMID 19058140
- NUP62: ExTRI2; PMID 22906664
- CHEK1: ExTRI2; PMID 30352905
- MIR17HG: ExTRI2; PMID 26052614
- RBPMS: DoRothEA_A; PMID 17721441, 20610535
- SLC41A1 (solute carrier family 41 member 1): ExTRI2; PMID 26453619
- MGMT (O-6-methylguanine-DNA methyltransferase): ExTRI2; PMID 20053773
- HNRNPA1: DoRothEA_A; PMID 20610535
- CD4: DoRothEA_A
- EIF5A2: ExTRI2; PMID 34864817
- NCAM2: ExTRI2; PMID 27221037
- TRPV6: ExTRI2, GEREDB; PMID 17533368
- DEGS1: ExTRI2; PMID 27669432
- SLC12A1: ExTRI2; PMID 34605272
- SORD (sorbitol dehydrogenase): HTRI, DoRothEA_A; PMID 20372835
- RIIAD1 (regulatory subunit of type II PKA R-subunit domain containing 1): ExTRI2; PMID 36334189
- OPRK1: ExTRI2; PMID 35365763
- ESRP2: ExTRI2; PMID 31478829
- CASP8: ExTRI2; PMID 20053773
- MAGEA6: ExTRI2; PMID 36334189
- ACAD10: DoRothEA_A
- NOX1: ExTRI2; PMID 30811529
- PIP5K1A: ExTRI2; PMID 12891627, 31381135
- AK6: ExTRI2; PMID 16328002
- NDC80 (NDC80 kinetochore complex component): ExTRI2; PMID 31454442
- MLPH: ExTRI2; PMID 26411452
- ABL2: ExTRI2; PMID 17131305
- LAMC1: ExTRI2; PMID 26052614
- IRF1: ExTRI2; PMID 32282098
- SLC16A6: ExTRI2; PMID 18471784
- NUF2: ExTRI2; PMID 31454442
- VAPA: DoRothEA_A; PMID 17721441, 20610535
- DDIT4: ExTRI2; PMID 20032058
- SLC45A3: ExTRI2; PMID 27602760
- ONECUT2: ExTRI2; PMID 35117025
- WNT4 (Wnt family member 4): ExTRI2; PMID 22525354
- ABCE1: DoRothEA_A; PMID 17721441, 20610535
- CITED2: DoRothEA_A; PMID 17721441, 20610535
- MIR185: ExTRI2; PMID 29030639
- PGAM2: ExTRI2; PMID 37676279
- MLXIPL: ExTRI2; PMID 27194471
- CPT2: DoRothEA_A
- PICALM: ExTRI2; PMID 28242260
- IGHG1: DoRothEA_A
- CYP21A2 (cytochrome P450 family 21 subfamily A member 2): ExTRI2; PMID 1898342
- GTF2F1: TRRUST, DoRothEA_A; PMID 9238003
- ARRDC3: ExTRI2; PMID 27109471
- ALPG: DoRothEA_A
- AJUBA: ExTRI2; PMID 28422308
- NR0B2: ExTRI2; PMID 18007036
- KAT2B: ExTRI2; PMID 23661605
- PRPS1 (phosphoribosyl pyrophosphate synthetase 1): DoRothEA_A; PMID 17721441, 20610535
- NPPA: ExTRI2; PMID 28806941
- UHRF1 (ubiquitin like with PHD and ring finger domains 1): ExTRI2; PMID 24512546
- TNFRSF1A: DoRothEA_A; PMID 17721441, 20610535
- USP26: TRRUST; PMID 20501646
- FAM174B: DoRothEA_A; PMID 20610535
- GAL: ExTRI2; PMID 23583766
- SUSD6 (sushi domain containing 6): DoRothEA_A; PMID 20610535
- GAP43: ExTRI2; PMID 8119173
- SDF2: DoRothEA_A
- PFKFB3: ExTRI2; PMID 24035332
- F9: ExTRI2, TFactS; PMID 8324220
- CYCS: DoRothEA_A
- GOT1: ExTRI2; PMID 10926835
- AP2M1: DoRothEA_A
- IGFBP2: ExTRI2; PMID 12891627, 16368782
- PRAME: DoRothEA_A
- PLIN2: ExTRI2; PMID 32103349
- IL1R1: DoRothEA_A
- LINC00844: ExTRI2; PMID 30115758
- ACTG2: GEREDB; PMID 12450213
- SUOX: DoRothEA_A
- ECI2: ExTRI2; PMID 28415728
- FLNA: ExTRI2; PMID 33534004
- TCF7L2: TRRUST; PMID 12799378
- RAB35: ExTRI2; PMID 19623182
- CST3 (cystatin C): ExTRI2; PMID 9212051, 8262963, 19956729
- RBMX: DoRothEA_A; PMID 17721441, 20610535
- TGFBR1: ExTRI2; PMID 37940068
- HIPK2: ExTRI2; PMID 23403032
- ADIPOQ: ExTRI2; PMID 21169611, 22525354
- ETS1: ExTRI2; PMID 22232738
- UGT2B28: ExTRI2; PMID 35954173, 36343786
- CAND1: ExTRI2; PMID 37528093
- SEC14L2: ExTRI2; PMID 36334189
- BRD4: ExTRI2; PMID 33718091
- HSD17B11: DoRothEA_A; PMID 20610535
- PXN: ExTRI2; PMID 21359179
- RXFP1: ExTRI2; PMID 20861284
- CFTR: ExTRI2; PMID 37922092
- DPP4: ExTRI2; PMID 30242112, 22525354
- CHI3L1 (chitinase 3 like 1): ExTRI2; PMID 9629171
- PTP4A3: ExTRI2; PMID 29207031
- CDK14: ExTRI2; PMID 29193658
- ALOX15B: ExTRI2; PMID 15247906
- SLPI: ExTRI2; PMID 31843555
- CD36: ExTRI2; PMID 31788014
- PLK3: ExTRI2; PMID 38169509
- NPPC (natriuretic peptide C): ExTRI2; PMID 34538551
- RAB27A: ExTRI2; PMID 26572708
- HNF1B: ExTRI2; PMID 30655870
- COLCA1: ExTRI2; PMID 36760203
- AMACR (alpha-methylacyl-CoA racemase): ExTRI2; PMID 26572708, 33141952, 30613352
- SLC8A1 (solute carrier family 8 member A1): NTNU Curated; PMID 19945464
- F7: ExTRI2; PMID 25447311
- FAM13A: DoRothEA_A; PMID 20610535
- RETN: ExTRI2; PMID 21169611
- CTBP1: ExTRI2; PMID 37643783
- FCGR1A: ExTRI2; PMID 16237540
- AMD1: ExTRI2; PMID 21413019
- CDC20: ExTRI2; PMID 37509260, 28415632
- HOXA11: ExTRI2; PMID 31940495
- CTNND1: ExTRI2; PMID 31478829
- PIGR: TRRUST, TFactS, DoRothEA_A; PMID 11171058
- NUP214: DoRothEA_A; PMID 17721441, 20610535
- STAT1: ExTRI2; PMID 23365759, 22553513
- ACP3: ExTRI2, DoRothEA_A; PMID 20610535, 9488733
- KLK1: TRRUST; PMID 11532861
- BTD: DoRothEA_A; PMID 17721441, 20610535
- SNAI3: ExTRI2; PMID 27121597
- ORM2: DoRothEA_A
- IFNAR1: TFactS
- GEM: ExTRI2; PMID 6554979
- SDHA: ExTRI2; PMID 33709547
- PGF: ExTRI2; PMID 22135068
- LIFR: DoRothEA_A; PMID 17721441, 20610535
- JPT1: NTNU Curated; PMID 22155408
- WNT9A: ExTRI2; PMID 37373067
- FHOD3: ExTRI2; PMID 20650881, 21312389
- GNAQ: ExTRI2; PMID 30811529
- PVT1 (Pvt1 oncogene): ExTRI2; PMID 36760203
- CDCA7L: ExTRI2; PMID 22362749
- MRPS27 (mitochondrial ribosomal protein S27): DoRothEA_A; PMID 17721441, 20610535
- MIR525: ExTRI2; PMID 31843555
- PNRC1: TRRUST, TFactS, DoRothEA_A; PMID 10894149, 20610535
- ABHD2: ExTRI2; PMID 26854828
- PTPRM: DoRothEA_A; PMID 17721441, 20610535
- NEDD4: ExTRI2; PMID 10553460
- PIN1: DoRothEA_A
- TOP2B (DNA topoisomerase II beta): ExTRI2; PMID 10553958
- RBPJ: ExTRI2; PMID 33167316
- MED19: ExTRI2; PMID 23403032
- NCAPG: ExTRI2; PMID 31454442
- ZFHX4: DoRothEA_A; PMID 17721441, 20610535
- PER2: ExTRI2; PMID 28776866, 19714448
- GNL1: DoRothEA_A
- PIKFYVE: ExTRI2; PMID 12891627
- ORM1: DoRothEA_A
- CD14: ExTRI2; PMID 20053773
- NPAT: DoRothEA_A
- SLC9A3: ExTRI2; PMID 28645209
- FLNB: ExTRI2; PMID 31478829
- SLC39A9: ExTRI2; PMID 34706862
- TAC3: ExTRI2; PMID 36650561
- MAF (MAF bZIP transcription factor): ExTRI2; PMID 28416760
- STC2 (stanniocalcin 2): ExTRI2; PMID 36334189
- DLGAP5: ExTRI2; PMID 31454442, 30341281
- AKR1B1: DoRothEA_A; PMID 20610535
- PCK1: ExTRI2; PMID 34605272
- LINC00304: ExTRI2; PMID 31012142
- FOXP3: ExTRI2; PMID 26063731
- MIR150: ExTRI2; PMID 36410437
- ADTRP: ExTRI2; PMID 28645652
